Reaction: CDP-choline + a 1,2-diacyl-sn-glycerol = CMP + a 1,2-diacyl-sn-glycero-3-phosphocholine + H(+)
Mass and charge balanced.
Compounds:
- CDP-choline (MNXM1103046; chebi:58779), C14H25N4O11P2, charge -1, SMILES C[N+](C)(C)CCOP(=O)([O-])OP(=O)([O-])OC[C@H]1O[C@@H](N2C=CC(N)=NC2=O)[C@H](O)[C@@H]1O
- a 1,2-diacyl-sn-glycerol (MNXM1108364; chebi:17815), C5H6O5*2, charge 0, SMILES [*]C(=O)OC[C@H](CO)OC([*])=O
- CMP (MNXM1103302; chebi:60377), C9H12N3O8P, charge -2, SMILES NC1=NC(=O)N([C@@H]2O[C@H](COP(=O)([O-])[O-])[C@@H](O)[C@H]2O)C=C1
- a 1,2-diacyl-sn-glycero-3-phosphocholine (MNXM1364390; chebi:57643), C10H18NO8P*2, charge 0, SMILES [*]C(=O)OC[C@H](COP(=O)([O-])OCC[N+](C)(C)C)OC([*])=O
- H(+) (MNXM1; mnx:PROTON), H, charge 1, SMILES [H+]

The same reaction in each source database:
- Rhea: CDP-choline + a 1,2-diacyl-sn-glycerol = a 1,2-diacyl-sn-glycero-3-phosphocholine + CMP + H(+)

Names: diacylglycerol cholinephosphotransferase
EC numbers: 2.7.8.2 (diacylglycerol cholinephosphotransferase)
Source identifiers: Rhea 32939
MetaNetX MNXR166808
